A human disease entry

Genes:
* (NEPPK) KRT1 (keratin 1)
* (PPKNEFD) KRT6C (keratin 6C)

The disease described above: Non-epidermolytic palmoplantar keratoderma
KEGG disease H00723
Category: Congenital malformation

Nonepidermolytic palmoplantar keratoderma (NEPPK) is an autosomal dominant skin disorder that manifests as keratosis of the palmar and plantar surfaces surrounded by erythema. NEPPK is divided into the focal form (FNEPPK), the focal or diffuse form (PPKNEFD), the diffuse Bothnian form (PPKB), Nagashima form (PPKN), and so on.

Parent group:
* Palmoplantar keratoderma

Subgroups:
* Focal nonepidermolytic palmoplantar keratoderma
* Palmoplantar keratoderma, nonepidermolytic, focal or diffuse
* Palmoplantar keratoderma, Bothnian type
* Palmoplantar keratoderma, Nagashima type
* Mal de Meleda

Classification:
* Human diseases in ICD-11 classification > 14 Diseases of the skin > Genetic or developmental disorders affecting the skin > EC20  Genetic disorders of keratinisation

Cross-references:
* ICD-11: EC20.30
* MeSH: C563422
* OMIM: 600962 615735

References:
* Smith F. The molecular genetics of keratin disorders. Am J Clin Dermatol 4:347-64 (2003) doi:10.2165/00128071-200304050-00005
* Kelsell DP et al. Fine genetic mapping of diffuse non-epidermolytic palmoplantar keratoderma to chromosome 12q11-q13: exclusion of the mapped type II keratins. Exp Dermatol 8:388-91 (1999) PMID:10536965 [NEPPK]
* Akasaka E et al. Diffuse and focal palmoplantar keratoderma can be caused by a keratin 6c mutation. Br J Dermatol 165:1290-2 (2011) PMID:21801157 [PPKNEFD]
* Sakiyama T and Kubo A. Hereditary palmoplantar keratoderma "clinical and genetic differential diagnosis". J Dermatol 43:264-74 (2016) doi:10.1111/1346-8138.13219
